Regulation of RAS by GAPs

Organism: Homo sapiens
Source: Reactome R-HSA-5658442

The intrinsic GTPase activity of RAS proteins is stimulated by the GAP proteins, of which there are at least 10 in the human genome (reviewed in King et al, 2013).
References, PMID: 23443682

Parent pathway: RAF/MAP kinase cascade

Steps in order:

Step 1: SPRED dimer binds NF1
Equation: SPRED dimer [plasma membrane] + NF1(2-2839) [cytosol] → SPRED dimer:NF1 [plasma membrane]
Sprouty-related proteins (SPRED) 1, 2 and 3 are negative regulators of the MAPK pathway that act at least in part by recruiting the RAS GAP protein neurofibromin 1 (NF1) to the plasma membrane (Kato et al, 2003; King et al, 2006; Stowe et al, 2012). NF1, a negative regulator of RAS is a tumor suppressor that is mutated in the familial cancer syndrome neurofibromatosis I as well as in sporadic cases of glioblastoma, non-small cell lung cancers, neuroblastoma and melanoma (Martin et al, 1990; Bollag et al, 1996; reviewed in Bollag and McCormick, 1992; Maertens and Cichowski, 2014).
Plasma membrane-association of the SPRED proteins themselves depends on the C-terminal SPR domain. Mutations in this region abrogate membrane localization of the protein (King et al, 2005; Stowe et al, 2012). Membrane association may also be promoted by interaction of the SPRED proteins with RAS (Wakioka et al, 2001). Interaction with NF1 is mediated by the SPRED EVH1 domain, and mutations in this region affect both NF1 recruitment and the ability of SPRED and NF1 proteins to negatively regulate RAS pathway activity (Stowe et al, 2012; reviewed in McClatchey and Cichowski, 2012).
Where:
  SPRED dimer = any of SPRED1 dimer, SPRED2 dimer, SPRED3 dimer
  SPRED1 dimer = complex of 2 SPRED1
  SPRED2 dimer = complex of 2 SPRED2
  SPRED3 dimer = complex of 2 SPRED3
  SPRED dimer:NF1 = complex of SPRED dimer, NF1(2-2839)
References, PMID: 16478641, 12646235, 1570011, 22751498, 22802525, 11493923, 8563751, 15683364, 24814062, 2121370
Leads to: step 2

Step 2: KBTBD7:CUL3:RBX1 ubiquitinates NF1
Equation: SPRED dimer:NF1 [plasma membrane] + ubiquitin [cytosol] → SPRED dimer:ub-NF1 [plasma membrane]
Catalysed by: KBTBD7:CUL3:RBX1 [cytosol], ubiquitin protein ligase activity (active unit: RBX1) (EC 2.3.2.-)
NF1 levels are controlled by proteasomal degradation in response to stimulation by some growth factors (Cichowski et al, 2003). Ubiquitination is mediated by the CUL3:RBX1 RING E3 ligase complex in conjunction with the BTB adaptor protein KBTBD7 (Hollstein et al, 2013). After its initial rapid degradation, NF1 protein levels are re-established shortly after growth factor treatment, allowing appropriate termination of RAS MAPK signaling (Cichowski et al, 2003). Aberrant destabilization of NF1 by CUL3:KBTBD7-mediated proteasomal degradation has been identified in cases of glioblastoma and depends on activation of PKC alpha (Cichowski et al, 2003; McGillicuddy et al, 2009; Hollstein et al, 2013).
Where:
  ubiquitin = any of RPS27A(1-76), UBA52(1-76), UBB(1-76), UBB(77-152), UBB(153-228), UBC(1-76), UBC(77-152), UBC(153-228), UBC(229-304), UBC(305-380), UBC(381-456), UBC(457-532), UBC(533-608), UBC(609-684)
  SPRED dimer:ub-NF1 = complex of ub-NF1(2-2839), SPRED dimer
  ub-NF1(2-2839): with ubiquitinylated lysine
  KBTBD7:CUL3:RBX1 = complex of RBX1, KBTBD7, CUL3
References, PMID: 23661552, 19573811, 12600938
Leads to: step 3

Step 3: NF1 is degraded by the proteasome
Equation: SPRED dimer:ub-NF1 → SPRED dimer
Location: plasma membrane
Catalysed by: 26S proteasome [cytosol], endopeptidase activity
After ubiquitination by the CUL3:KBTBD7 E3 RING ligase complex, NF1 is degraded by the proteasome (Cichowski et al, 2003; McGillicuddy et al, 2009; Hollstein et al, 2013).
Where:
  26S proteasome = complex of 20S CP, 19S regulatory particle
  20S CP = complex of 2 20S CP inner ring, 2 20S CP outer ring
  20S CP inner ring = complex of PSMB3, PSMB7, PSMB5, PSMB6, PSMB4, PSMB2, PSMB1
  20S CP outer ring = complex of PSMA6, PSMA3, PSMA7, PSMA1, PSMA5, PSMA2, PSMA4
  19S regulatory particle = complex of 19S RP lid, 19S RP base
  19S RP lid = complex of PSMD8, LP2
  LP2 = complex of 19S RP Lid Module 1, 19S RP LP3
  19S RP Lid Module 1 = complex of PSMD11, RPN8:RPN5:RPN9:RPN11
  RPN8:RPN5:RPN9:RPN11 = complex of PSMD14, PSMD7, PSMD12, PSMD13
  19S RP LP3 = complex of PSMD6, PSMD3, SEM1
  19S RP base = complex of ADRM1, PSMD1, RPT5:RPT4, PSMC2:PSMC1:PSMD2, RPT3:RPT6
  RPT5:RPT4 = complex of PSMC6, PSMC3
  PSMC2:PSMC1:PSMD2 = complex of RPT1:RPT2, PSMD2
  RPT1:RPT2 = complex of PSMC1, PSMC2
  RPT3:RPT6 = complex of PSMC5, PSMC4
References, PMID: 23661552, 19573811, 12600938

Step 4: RAS GAPs bind RAS:GTP
Equation: p21 RAS:GTP [plasma membrane] + RAS GAPs [cytosol] → p21 RAS:GTP:RAS GAPs [plasma membrane]
The human genome encodes at least 10 proteins that bind RAS and activate its intrinsic GTPase activity, resulting in the formation of inactive RAS:GDP and attenuating RAS signaling (reviewed in King et al, 2013). These identified RAS GAP proteins are RASA1 (also known as p120 GAP), NF1, the GAP1 family (RASA2, RASA3, RASA4 and RASAL1) and the SYNGAP family (SYNGAP1, DAB2IP, RASAL2 and RASAL3). GAP proteins stimulate RAS GTPase activity by inserting a conserved arginine residue into the RAS active site, promoting a conformational change in the active site to allow GTP hydrolysis (Ahamdian et al, 2003; Scheffzek et al, 1997; Ahamdian et al, 1997). In addition to the GAP domain, most RAS GAP proteins also contain membrane targeting domains that facilitate interaction with the plasma membrane where RAS is tethered. In some cases, such as RASA3, membrane localization is constitutive, whereas in others, the GAP proteins are targeted to the membrane in response to cellular signaling. In addition to binding RAS, a number of GAP proteins also mediate other protein-protein interactions and act as scaffolds to integrate signaling; some GAPs are also known to bind and activate other small GTPases such as RAP (reviewed in King et al, 2013). Loss-of-functions mutations in RAS GAP proteins have been identified in a number of cancers (reviewed in Maertens and Cichowski, 2014).
Where:
  p21 RAS:GTP = complex of GTP, mature p21 RAS
  mature p21 RAS = any of S-Farn-Me-PalmS KRAS4A, S-Farn-Me PalmS NRAS, S-Farn-Me-2xPalmS HRAS, S-Farn-Me KRAS4B
  S-Farn-Me-PalmS KRAS4A: with S-farnesyl-L-cysteine methyl ester at 186, S-palmitoyl-L-cysteine at 180
  S-Farn-Me PalmS NRAS: with S-farnesyl-L-cysteine methyl ester at 186, S-palmitoyl-L-cysteine at 181
  S-Farn-Me-2xPalmS HRAS: with S-farnesyl-L-cysteine methyl ester at 186, S-palmitoyl-L-cysteine at 181, S-palmitoyl-L-cysteine at 184
  S-Farn-Me KRAS4B: with S-farnesyl-L-cysteine methyl ester at 185
  RAS GAPs = any of DAB2IP, RASA2, RASA3, RASA4, RASAL1, RASAL2, RASAL3, SYNGAP1, RASA1, SPRED dimer:NF1
  p21 RAS:GTP:RAS GAPs = complex of p21 RAS:GTP, RAS GAPs
References, PMID: 9302992, 23443682, 12787671, 9219684
Leads to: step 5

Step 5: RAS GAPs stimulate RAS GTPase activity
Equation: p21 RAS:GTP:RAS GAPs [plasma membrane] → p21 RAS:GDP [plasma membrane] + RAS GAPs [cytosol]
Catalysed by: p21 RAS:GTP:RAS GAPs [plasma membrane], GTPase activity (EC 3.6.5.-)
The intrinsic GTPase activity of RAS proteins is stimulated by the GAP proteins, of which there are at least 10 in the human genome (reviewed in King et al, 2013).
Where:
  p21 RAS:GDP = complex of GDP, mature p21 RAS
References, PMID: 23443682

Participating genes (55): ADRM1, CUL3, DAB2IP, HRAS, KBTBD7, KRAS, NF1, NRAS, PSMA1, PSMA2, PSMA3, PSMA4, PSMA5, PSMA6, PSMA7, PSMB1, PSMB2, PSMB3, PSMB4, PSMB5, PSMB6, PSMB7, PSMC1, PSMC2, PSMC3, PSMC4, PSMC5, PSMC6, PSMD1, PSMD11, PSMD12, PSMD13, PSMD14, PSMD2, PSMD3, PSMD6, PSMD7, PSMD8, RASA1, RASA2, RASA3, RASA4, RASAL1, RASAL2, RASAL3, RBX1, RPS27A, SEM1, SPRED1, SPRED2, SPRED3, SYNGAP1, UBA52, UBB, UBC